MNXR188020: reaction in the MetaNetX namespace

Reaction: Reduced flavin + O2 + sophoradiol = Flavin + soyasapogenol B + H2O
Not balanced or not checked.
Compounds:
- Reduced flavin (MNXM728242; seedM:cpd21035), C12H11N4O2*, charge 0, SMILES [*]N1C2=CC(C)=C(C)C=C2NC2C(=O)NC(=O)N=C21
- O2 (MNXM735438; chebi:15379), O2, charge 0, SMILES O=O
- sophoradiol (MNXM736973; chebi:62458), C30H50O2, charge 0, SMILES CC1(C)C[C@@H](O)[C@]2(C)CC[C@]3(C)C(=CC[C@@H]4[C@@]5(C)CC[C@H](O)C(C)(C)[C@@H]5CC[C@]43C)[C@@H]2C1
- Flavin (MNXM729101; seedM:cpd11630), C12H9N4O2*, charge 0, SMILES [*]N1C2=CC(C)=C(C)C=C2N=C2C(=O)NC(=O)N=C21
- soyasapogenol B (MNXM731989; chebi:9209), C30H50O3, charge 0, SMILES CC1(C)C[C@@H](O)[C@]2(C)CC[C@]3(C)C(=CC[C@@H]4[C@@]5(C)CC[C@H](O)[C@](C)(CO)[C@@H]5CC[C@]43C)[C@@H]2C1
- H2O (WATER; mnx:WATER), H2O, charge 0, SMILES [H]O[H]

The same reaction in each source database:
- ModelSEED rxn48465: O2 + Sophoradiol + Reduced flavin = H2O + H+ + Soyasapogenol B + Flavin
